hsa-miR-5006-3p
Homo sapiens, DIANA-TarBase

Experimentally supported targets (164):
A1CF, ABL2, AFF1, AFF4, AHNAK, AKAP6, AKAP8, ALCAM, ALDH3A2, ALG13, AMD1, ANKRD17, ANKRD49, AP3M1, ARFGEF3, ARL1, ARRDC3, ASH1L, ATP10D, ATP1B1, ATRX, BDP1, CACNA1C, CBX6, CCDC120,
CCDC174, CCDC186, CERK, CFAP97, CHD7, CLCN5, CLDN1, CNOT6L, CSDE1, CTTN, CYLD, DDB1, DDX1, DENND2D, DICER1, DNAJA3, EGR1, EIF5B, ELF2, ELL2, ELOA, EPG5, FAABTP, FAN1, FBXW2,
FOXK2, FZD5, GAD2, GJD2, GOLGA1, GON4L, HERPUD1, HIPK1, HSPA5, IGFBP3, ILKAP, INO80D, IRF2BP2, KLF6, LRRC59, MACF1, MAP1A, MAPK1IP1L, MDM2, MED29, MEF2D, MFSD11, MIER1, MOB4, MRPL39,
MTERF4, NBN, NCR3LG1, NEDD9, NFXL1, NIPA2, NOL4L, NRIP1, NT5DC1, NUP88, OTUD7B, PAN2, PAPPA, PCDH17, PDCD4, PDK1, PHLDB2, PICALM, PLB1, PNP, PPP1R9A, PPP3CC, PRR14L, PRRC2C, PTGR3,
PTPN11, PTPN14, RAB11FIP2, RAB14, RAB32, RANBP2, RASSF8, RBBP5, RBM17, RIC1, RIMOC1, RIOK1, RNF170, RNGTT, ROCK1, RWDD1, SCAPER, SDCBP, SDHD, SERPINB6, SHOC2, SLC25A24, SLC38A2, SLC67A2, SLC7A8,
SLC9A7, SLK, SOD2, SPATS2L, SPRTN, SRRM2, STC2, TCF12, TET2, THBS1, TJP1, TMED8, TMEM106B, TMEM127, TMEM181, TNPO3, TPD52, TPT1, TRIM39, TTC3, TTC7A, TXNIP, UFM1, USO1, USP48,
USP9X, VEZT, VPS35, WDFY1, WDR7, WNK1, YEATS2, YLPM1, ZC3H13, ZC3H7A, ZFAND5, ZNF24, ZNF383, ZNF621
